2,4,6-triiodophenol
Danio rerio, Comparative Toxicogenomics Database, MeSH C066859

Interactions in context:
- 2,4,6-triiodophenol inhibits the reaction [[6-fluorotestosterone co-treated with Norgestrel] binds to and results in increased activity of AR protein] (PMID 33049310)
- 2,4,6-triiodophenol binds to and results in increased activity of ESR1 protein (PMID 33049310)
- 2,4,6-triiodophenol binds to and results in increased activity of ESR2B protein (PMID 33049310)
- 2,4,6-triiodophenol binds to and results in increased activity of PPARG protein (PMID 33049310)
- 2,4,6-triiodophenol binds to and results in increased activity of THRAA protein (PMID 33049310)
- 2,4,6-triiodophenol binds to and results in increased activity of THRB protein (PMID 33049310)
- 2,4,6-triiodophenol inhibits the reaction [Triiodothyronine binds to THRB protein] (PMID 29409039)
